MNXR153523: L-xylulose 1-phosphate glycolaldehyde-lyase (glycerone-phosphate-forming)

Reaction: 2 H(+) + glycolaldehyde + dihydroxyacetone phosphate = L-Xylulose 1-phosphate
Mass and charge balanced.
Compounds:
- H(+) (MNXM1; mnx:PROTON), H, charge 1, SMILES [H+]
- glycolaldehyde (MNXM734590; chebi:17071), C2H4O2, charge 0, SMILES O=CCO
- dihydroxyacetone phosphate (MNXM77; chebi:57642), C3H5O6P, charge -2, SMILES O=C(CO)COP(=O)([O-])[O-]
- L-Xylulose 1-phosphate (MNXM738645; keggC:C06441), C5H11O8P, charge 0, SMILES O=P(O)(O)OCC1(O)OC[C@H](O)[C@H]1O
EC numbers: 4.1.2.19 (rhamnulose-1-phosphate aldolase)

The same reaction in each source database:
- KEGG R01785 (L-xylulose 1-phosphate glycolaldehyde-lyase (glycerone-phosphate-forming)): L-Xylulose 1-phosphate <=> Glycerone phosphate + Glycolaldehyde
